Target: MFN1
Organism: Homo sapiens
Identifier: Q8IWA4
Protein name: Mitofusin-1

Regulation collected from pathway and interaction resources:
1. PRKN (E3 ubiquitin-protein ligase parkin) inhibits MFN1 [HINT, KEGG, KEGG-MEDICUS, SIGNOR; PMID 21615408, 24751536, 32246052, 20871098]
2. MARCHF5 (E3 ubiquitin-protein ligase MARCHF5) inhibits MFN1 [BioGRID, SIGNOR; PMID 20103533, 23253261]
3. AMFR (E3 ubiquitin-protein ligase AMFR) inhibits MFN1 [SIGNOR; PMID 23427266]
4. PRKCB (Protein kinase C beta type) inhibits MFN1 [PhosphoSite, SIGNOR; PMID 30659190]
5. Signalling regulators without a cited paper, each activates MFN1: NEK6 [Wang]
6. AR (Androgen receptor) regulates transcription of MFN1 [HTRIdb; PMID 20610535]
7. Phosphorylation at Ser86 by PRKCB [PhosphoSite, SIGNOR; PMID 30659190]
8. Phosphorylation at Ser284 by PRKCB [PhosphoSite]
9. Phosphorylation at Ser290 by PRKCB [PhosphoSite]
10. Binding partners, no direction known: MAVS [HINT, InnateDB, KEGG; PMID 20019757, 20661427]; MFN1 [HINT, IntAct; PMID 28114303, 29483649]; MFN2 [BioGRID, HINT, IntAct; PMID 27713096, 19052620, 33961781, 35271311]

Intercellular roles and location: intracellular, receptor, transmembrane